# fluphenazine
Type: synthetic organic, approved drug

Targets:
- 5-HT2A receptor [HTR2A] (antagonist; pKi 7.5; human; PMID 12629531)
- 5-HT6 receptor [HTR6] (antagonist, inverse agonist; pKi 7.3-7.4; human; PMID 15821958)
- 5-HT6 receptor [Htr6] (antagonist, inverse agonist; pKi 7.8; rat; PMID 7908055)
- 5-HT7 receptor [HTR7] (antagonist, inverse agonist; pKi 7.9; human; PMID 15821958)
- 5-HT7 receptor [Htr7] (antagonist, inverse agonist; pKi 8.1; rat; PMID 7908055)
- D1 receptor [DRD1] (antagonist; pKi 7.7; human; PMID 1826762)
- D2 receptor [DRD2] (antagonist; pKi 8.8; human; PMID 17826096)
- D5 receptor [DRD5] (antagonist; pKi 7.9; human; PMID 1826762)
- H1 receptor [HRH1] (antagonist; pKi 7.7; human; PMID 12629531)